Type: synthetic organic

Targets:
- interleukin 1 receptor associated kinase 4 [IRAK4] (inhibitor, inhibition; pIC50 8.2; human; PMID 36791209)
- interleukin 1 receptor associated kinase 4 [Irak4] (inhibitor, inhibition; pIC50 8.5; mouse; PMID 36791209)

Ligand: GLPG2534